Relations of Homo sapiens PTPN5 in HumanCyc, through Pathway Commons
The pairs below are inferred automatically from reactions and complexes. Any citations are for those, not for the pair itself.

PTPN5 catalyses a step that precedes the step catalysed by SELENOO [PMID 30270044]; TPST1 [PMID 9501187]; TPST2.